Pathway figure: Impaired brain insulin signaling in sporadic Alzheimer’s disease (sAD) pathology
Paper: Insulin-Resistant Brain State: the culprit in sporadic Alzheimer’s Disease?. Sónia C. Correia, et al. Ageing Res Rev. ;10(2):264-273. PMC3056939, Figure 1

Caption: The role of impaired brain insulin signaling in sporadic Alzheimer’s disease (sAD) pathology. Disturbance of brain insulin signaling has been suggested to be a key causative event underlying sAD etiopathogenesis, being linked to the presence of the two major pathological features of this neurodegenerative disorder, senile plaques and neurofibrillary tangles (NFTs). Indeed, impaired insulin/insulin receptor (IR) signaling leads to decreased insulin-mediated activation of phosphoinositide 3-kinase (PI3-K)/Akt signaling activity, resulting in overactivation of glycogen synthase kinase-3β (GSK-3β). Consequently, GSK-3β overactivation directly promotes tau hyperphosphorylation and formation of NFTs, as well as amyloid-β (Aβ) accumulation and senile plaques formation. Additionally, disruption of insulin signaling leads to a decreased glucose transporter-1 (GLUT-1) and -3 (GLUT-3) expression, culminating in impaired cerebral glucose uptake/metabolism. Moreover, it was recently proposed that decreased neuronal glucose metabolism results in decreased level of UDP-GlcNAc via the hexosamine biosynthetic pathway (HBP) and, consequently, decreased tau O-GlcNAcylation, thus potentiating tau hyperphosphorylation. Overall, impaired brain insulin signaling seems to be a plausible trigger of neuronal dysfunction and cognitive decline in sAD.
